CAMP/PKA pathway in S
The cAMP/Protein Kinase A Pathway Regulates Virulence and Adaptation to Host Conditions in Cryptococcus neoformans. Mélissa Caza, et al. Front Cell Infect Microbiol. 2019;9:212. PMC6592070, Figure 1

The cAMP/PKA pathway in S. cerevisiae is dually activated by glucose via one mechanism involving glycolysis and the Ras-cAMP pathway proteins, and a second pathway of glucose sensing via the G-protein coupled receptor Gpr1. Glycolysis generates fructose-1,6-bis-phosphate which activates the Ras nucleotide exchange factor Cdc25 which in turn activates the GTPases Ras1 and Ras2. These proteins are inactivated by the GAPs Ira1 and Ira2. GTP-bound Ras1 and Ras2 promote cAMP production via activation of the adenylyl cyclase Cyr1. Gpr1 senses external glucose and acts via the GTPase Gpa2 to stimulate adenylyl cyclase Cyr1 to produce cAMP. Elevated cAMP promotes the dissociation of the catalytic (Tpk1, 2, 3) and regulatory (Bcy1) subunits of PKA leading to activation of PKA and downstream signaling. The phosphodiesterases Pde1 and Pde2 control intracellular cAMP levels by degradation. The subcellular distribution of Bcy1 is regulated by Yak1-dependent phosphorylation and oligomerization of D/D domains of Bcy1 results in a tetrameric structure of allowing interactions with putative AKAPs (i.e., Hsp60, Ira2, and Zds1). Transceptor proteins mediate PKA activation independent of changes in cAMP levels in response to ammonium (NH4+), amino acids (a.a.), phosphate (PO43−), sulfate (SO42−), iron (Fe), and zinc (Zn).

Candidate Homo sapiens genes, from OCR of the figure and alias matching: GAL, RGS2, PGM2
